Kinetic measurements of one enzymatic reaction
Rattus norvegicus: (S)-2-hydroxy-acid oxidase (EC 1.1.3.15), Hao2 (Q07523). Source: Rat kidney L-2-hydroxyacid oxidase. Structural and mechanistic comparison with flavocytochrome b2 from baker's yeast (PMID 3061453).
  forward direction; tissue kidney; pH 7, 30 °C; Vmax 0.0003967 ± 1.333e-05 katal g^-1, Km(3-Chlorolactate) 0.0008 ± 0.0001 M
  forward direction; tissue kidney; pH 7.5, 30 °C; Km(3-Chlorolactate) 0.0007 ± 2e-05 M, Vmax 0.0006667 ± 6.667e-05 katal g^-1

Reaction: O2 + 3-Chlorolactate <-> Unknown + H2O2 (SABIO-RK)